Causal activity model. Organism: Danio rerio.

1. activity of ltk [PMID 36878908]
   is causally upstream of or within pigment cell precursor differentiation [PMID 36878908]

Gene products: ltk

Model: Pigment cell differentiation enabled by ltk Drer